Pathway figure: Infiltrated pre-adipocytes increase prostate cancer metastasis via modulation of the miR-301a/androgen receptor (AR)/TGFB1/Smad/MMP9 signals
Paper: Infiltrated pre-adipocytes increase prostate cancer metastasis via modulation of the miR-301a/androgen receptor (AR)/TGF-β1/Smad/MMP9 signals. Hongjun Xie, et al. Oncotarget. 2015 May 20;6(14):12326-12339. PMC4494941, Figure 6
Possible Homo sapiens genes, matched automatically to the figure's text: MMP9, SMAD2, SMAD4, SMAD5, SMAD3, SMAD1, SMAD7, SMAD6, AR, SMAD9

Caption: Pre-adipocytes can down-regulate androgen receptor (AR) in PCa cells via increase of miRNA-301a, then activate TGF-β1/Smad/MMP-9 pathway.
